Organism: Sulfurihydrogenibium sp. (strain YO3AOP1)

Sub-pathway: D-glyceraldehyde 3-phosphate and beta-D-fructose 6-phosphate from D-ribose 5-phosphate and D-xylulose 5-phosphate (non-oxidative stage)
Step 2 of 3: Transaldolase, gene tal (SYO3AOP1_1777), UniProt B2V7E1, EC 2.2.1.2
  D-sedoheptulose 7-phosphate + D-glyceraldehyde 3-phosphate = D-erythrose 4-phosphate + beta-D-fructose 6-phosphate [RHEA:17053]
  Location: Cytoplasm
  Evidence for the pathway: by sequence model

Pathway: pentose phosphate pathway (carbohydrate degradation) in Sulfurihydrogenibium sp. (strain YO3AOP1).
